N-Demethylnarwedine + NADPH <=> Norgalanthamine + NADP+
KEGG reaction R08442

## Equation
N-Demethylnarwedine + NADPH <=> Norgalanthamine + NADP+

## Compounds
  NADPH (C00005, C21H30N7O17P3)
  NADP+ (C00006, C21H29N7O17P3)
  Norgalanthamine (C12173, C16H19NO3)
  N-Demethylnarwedine (C16703, C16H17NO3)

## Substrate-product pairs
  NADPH / NADP+ (RC00001)
  Norgalanthamine / N-Demethylnarwedine (RC02077)

## Pathways
  Isoquinoline alkaloid biosynthesis (map00950)
  Biosynthesis of secondary metabolites (map01110)

## Enzymes
  (EC 1.1.1.-)
